Reaction: hydrogencarbonate + 3 H(+) + cyanate = 2 CO2 + NH4(+)
Mass and charge balanced.

The same reaction in each source database:
- BiGG: 2 CO2 CO2 + Ammonium = Cyanate + 3 H+ + Bicarbonate
- BiGG: 2 CO2 CO2 + Ammonia = Cyanate + 2 H+ + Bicarbonate
- BiGG: 2 CO2 CO2 + Ammonium = 3 H+ + Bicarbonate + Cyanate
- KEGG: Cyanate + HCO3- + H+ <=> Ammonia + 2 CO2
- MetaCyc: cyanate + hydrogen carbonate + 3 H+ => 2 CO2 + ammonium
- Rhea: cyanate + hydrogencarbonate + 3 H(+) = NH4(+) + 2 CO2
- ModelSEED: 3 H+ + H2CO3 + Cyanate = 2 CO2 + NH3
- ModelSEED: 3 H+ + H2CO3 + Cyanate = 2 CO2 + NH4+

Names: Cyanate aminohydrolase; Cyanate lyase, mitochondria; carbamate hydro-lyase; cyanate hydratase; CYNTAH; cyanase; cyanate C-N-lyase; cyanate aminohydrolase; cyanate hydrolase; cyanate lyase; RXN-12893.c
EC numbers: 4.2.1.104 (cyanase)
Source identifiers: BiGG CYNTAH, BiGG CYNTAH_1, BiGG CYNTL_m, KEGG R10079, MetaCyc RXN-12893, Rhea 11120, ModelSEED rxn08277, ModelSEED rxn23233, ModelSEED rxn48496
MetaNetX MNXR138188
